Current Insights of the Potential Plant Bioactive Compounds on Modulating the mTOR Signaling Pathway in Regulating Oncological Disorders
Current Insights of the Potential Plant Bioactive Compounds on Modulating the mTOR Signaling Pathway in Regulating Oncological Disorders. Sonali Khanal, et al. Phytother Res. 2025 Jul 27;39(9). PMC12423487, F3

The mechanism of apoptosis by regulating mTOR signaling pathways in oncological disorders

Automatic matches of the figure's words to Homo sapiens gene names (unchecked): TRADD, FADD, BID, HRK, BAD, BAX, XIAP
